MNXR199229: calvin cycle

Reaction: D-glyceraldehyde 3-phosphate (MNXM1372045) + 3 H(+) (MNXM1) + 9 ADP (MNXM40333) + 6 NADP(+) (MNXM5) + 8 phosphate (MNXM9) = 3 CO2 (MNXM13) + 9 ATP (MNXM3) + 6 NADPH (MNXM738702) + 5 H2O (WATER)
Mass and charge balanced.
Compounds:
- D-glyceraldehyde 3-phosphate (MNXM1372045; chebi:59776), C3H5O6P, charge -2, SMILES O=C[C@H](O)COP(=O)([O-])[O-]
- H(+) (MNXM1; mnx:PROTON), H, charge 1, SMILES [H+]
- ADP (MNXM40333; chebi:456216), C10H12N5O10P2, charge -3, SMILES NC1=NC=NC2=C1N=CN2[C@@H]1O[C@H](COP(=O)([O-])OP(=O)([O-])[O-])[C@@H](O)[C@H]1O
- NADP(+) (MNXM5; chebi:58349), C21H25N7O17P3, charge -3, SMILES NC(=O)C1=CC=C[N+]([C@@H]2O[C@H](COP(=O)([O-])OP(=O)([O-])OC[C@H]3O[C@@H](N4C=NC5=C4N=CN=C5N)[C@H](OP(=O)([O-])[O-])[C@@H]3O)[C@@H](O)[C@H]2O)=C1
- phosphate (MNXM9; chebi:43474), HO4P, charge -2, SMILES [H]OP(=O)([O-])[O-]
- CO2 (MNXM13; chebi:16526), CO2, charge 0, SMILES O=C=O
- ATP (MNXM3; chebi:30616), C10H12N5O13P3, charge -4, SMILES NC1=NC=NC2=C1N=CN2[C@@H]1O[C@H](COP(=O)([O-])OP(=O)([O-])OP(=O)([O-])[O-])[C@@H](O)[C@H]1O
- NADPH (MNXM738702; chebi:57783), C21H26N7O17P3, charge -4, SMILES NC(=O)C1=CN([C@@H]2O[C@H](COP(=O)([O-])OP(=O)([O-])OC[C@H]3O[C@@H](N4C=NC5=C4N=CN=C5N)[C@H](OP(=O)([O-])[O-])[C@@H]3O)[C@@H](O)[C@H]2O)C=CC1
- H2O (WATER; mnx:WATER), H2O, charge 0, SMILES [H]O[H]

The same reaction in each source database:
- KEGG R13205 (calvin cycle): 9 ATP + 6 NADPH + 3 CO2 + 5 H2O + 6 H+ <=> 9 ADP + 6 NADP+ + D-Glyceraldehyde 3-phosphate + 8 Orthophosphate
